Alox5, arachidonate 5-lipoxygenase (Mus musculus)

Lipid-related gene in the LIPID MAPS Proteome Database (LMP002167). Gene ID 11689. UniProt P48999.

Synonyms: 5-LO; 5-LOX; 5LO; 5LX; AI850497; F730011J02
Alternate names: arachidonate 5-lipoxygenase; 5-lipoxygenase
Map Location: 6 F1 6 53.79 cM
EC Number: 1.13.11.34
Catalytic Activity: Arachidonate + O(2) = leukotriene A(4) + H(2)O.
Cofactor: Name=Ca(2+); Xref=ChEBI:CHEBI:29108; Evidence={ECO:0000250}; Note=Binds 2 calcium ions per subunit. {ECO:0000250};
Cofactor: Name=Fe cation; Xref=ChEBI:CHEBI:24875; Evidence={ECO:0000255 PROSITE-ProRule:PRU00726}; Note=Binds 1 Fe cation per subunit. {ECO:0000255 PROSITE- ProRule:PRU00726};
Function: Catalyzes the first step in leukotriene biosynthesis, and thereby plays a role in inflammatory processes. {ECO:0000269 PubMed:7629107}.
Pathway: Lipid metabolism; leukotriene A4 biosynthesis.
Ptm: Serine phosphorylation by MAPKAPK2 is stimulated by arachidonic acid. Phosphorylation on Ser-524 by PKA has an inhibitory effect. Phosphorylation on Ser-272 prevents export from the nucleus (By similarity). {ECO:0000250}.
Similarity: Belongs to the lipoxygenase family. {ECO:0000305}.
Similarity: Contains 1 lipoxygenase domain. {ECO:0000255 PROSITE- ProRule:PRU00726}.
Similarity: Contains 1 PLAT domain. {ECO:0000255 PROSITE- ProRule:PRU00152}.
Subcellular Location: Cytoplasm {ECO:0000255 PROSITE- ProRule:PRU00726, ECO:0000269 PubMed:7629107}. Nucleus matrix {ECO:0000269 PubMed:7629107}. Nucleus membrane {ECO:0000250}; Peripheral membrane protein {ECO:0000250}. Note=Shuttles between cytoplasm and nucleus. Found exclusively in the nucleus, when phosphorylated on Ser-272. Calcium binding promotes translocation from the cytosol and the nuclear matrix to the nuclear envelope and membrane association (By similarity). {ECO:0000250}.
Subunit: Interacts with ALOX5AP and LTC4S. Interacts with COTL1, the interaction is required for stability and efficient catalytic activity (By similarity). {ECO:0000250}.
KEGG pathways: Ovarian steroidogenesis; Serotonergic synapse
GO function: arachidonate 5-lipoxygenase activity (IEA); iron ion binding (ISS)
GO process: inflammatory response (IMP); leukotriene biosynthetic process (IDA); leukotriene metabolic process (IMP); leukotriene production involved in inflammatory response (IMP)
GO component: cytoplasm (IDA); cytosol (ISS); extracellular space (IEA); nuclear envelope lumen (ISS); nuclear matrix (IEA); nuclear membrane (ISS); nucleus (IDA)
Domains: Lipase/lipooxygenase, PLAT/LH2; Lipoxygenase; Lipoxygenase, C-terminal; Lipoxygenase, conserved site; Lipoxygenase, iron binding site; Lipoxygenase, mammalian; PLAT/LH2 domain